INTS8 (integrator complex subunit 8)
Signalling relations curated in SPIKE. Organism: Homo sapiens.

- Interacts with: UBE2Z (Y2H) [PMID 19549727]